Rifamycin S (cpd10239) in ModelSEED biochemistry

formula C37H45NO12, charge 0, mass 695.0; SMILES CO[C@H]1/C=C/O[C@@]2(C)Oc3c(C)c(O)c4c(c3C2=O)C(=O)C=C(NC(=O)/C(C)=C\C=C\[C@H](C)[C@H](O)[C@@H](C)[C@@H](O)[C@@H](C)[C@H](OC(C)=O)[C@@H]1C)C4=O; InChIKey BTVYFIMKUHNOBZ-ODRIEIDWSA-N

KEGG C14540; MetaCyc CPD-21864

Formed in:
- Rifamycin => H+ + Rifamycin S (rxn04806)
- O2 + H+ + Rifamycin => H2O2 + Rifamycin S (rxn60700)
Consumed in:
- D-Xylulose5-phosphate + Rifamycin S <=> H+ + Glyceraldehyde3-phosphate + rifamycin L (rxn58623)